TSPAN13: innate immunity interactions
Curated in InnateDB. Organism: Homo sapiens.

- NME2 interacts with TSPAN13 (physical association; TSPAN13 dna). chromatin immunoprecipitation assay, epithelial cell of lung, lung adenocarcinoma cell line, PMID 25249619